Pathway: isopentenyl diphosphate biosynthesis via DXP pathway
Organism: Polynucleobacter asymbioticus (strain DSM 18221 / CIP 109841 / QLW-P1DMWA-1) (Polynucleobacter necessarius subsp. asymbioticus)

Class: Isoprenoid biosynthesis

Sub-pathway: isopentenyl diphosphate from 1-deoxy-D-xylulose 5-phosphate
Step 3 of 6: 4-diphosphocytidyl-2-C-methyl-D-erythritol kinase, gene ispE (Pnuc_1919), UniProt A4T067, EC 2.7.1.148
  4-CDP-2-C-methyl-D-erythritol + ATP = 4-CDP-2-C-methyl-D-erythritol 2-phosphate + ADP + H(+) [RHEA:18437]
  Function: Catalyzes the phosphorylation of the position 2 hydroxy group of 4-diphosphocytidyl-2C-methyl-D-erythritol.
  Evidence for the pathway: by sequence model
